EC 3.1.1.11: pectinesterase (BRENDA) (part 13 of 14)
Reaction: Pectin + n H2O = n methanol + pectate

Application:
- diagnostics (pectin methylesterase is an allergenic marker for the sensitization to Russian thistle, Salsola kali pollen); Kali turgidum [Barderas 2007]
- food industry (PME (0.12% (v/v)) and Ca2+ (0.5% (w/w)) in osmotic sugar solutions positively affect the relative hardness of dehydrated strawberry fruits, which is ascribed to the effect of PME and Ca2+ on the cell wall strength of the tissue (no cell wall damage and tissue particle alterations are observed upon dehydration)); Aspergillus aculeatus [Van Buggenhout 2008]
- food industry (PME has a higher thermal resistance than the bacteria and yeasts existing in orange juice, therefore its inactivation is used as a parameter to define the time/temperature combination of the thermal process of pasteurisation of orange juice, which is necessary to prevent spoilage, overview); Citrus aurantiifolia, Citrus aurantium [Tribess 2006]
- food industry (added as exogenous enzyme in fruit and vegetable processing, used to increase the yield during extraction, to clarify and concentrate fruit juices, for gelation of fruit, and to modify texture and rheology of fruit and vegetable based products); Aspergillus aculeatus [Duvetter 2005]
- food industry (destabilizes pectinaceous materials in fruit juices and concentrates and modifies the texture of fruit and vegetable products); Solanum lycopersicum [Terefe 2005]
- food industry (due to very high de-esterification activity, easy denaturation and significant efficacy in incrementing clarification of fruit juice makes the enzyme useful for industrial application); Datura inoxia, Datura stramonium, Datura metel [Dixit 2013]
- food industry (enzyme is known to be responsible for cloud loss in juice processing and storage); Daucus carota, Fragaria x ananassa, Musa acuminata [Ly-Nguyen 2004]
- food industry (exogenous pectin methylesterase is applied in texture engineering of thermally processed intact fruits and vegetables, for example, via enzyme infusion); Aspergillus niger, Dickeya chrysanthemi, Aspergillus aculeatus [Jolie 2010]
- food industry (inhibition of pectin methylesterase directly after juice extraction is crucial in the production of storable citrus juice products); Citrus sinensis [Hirsch 2008]
- food industry (one of the most important enzymes in the industrialization and preservation of fruits, juices or other industrial products that involve the presence or absence of intact pectin); Psidium guajava [Leite 2005]
- food industry (pectin methylesterase (PME) is a ubiquitous cell wall enzyme, which de-esterifies and modifies pectins for food applications. The papaya PME can be potentially utilized to modify pectin functionality at elevated temperature); Carica papaya [Kotnala 2018]
- food industry (pectin methylesterase can positively or negatively affect structural quality of plant-based foods (cloud stability, viscosity, texture)); Solanum lycopersicum, Daucus carota subsp. sativus [Jolie 2010]
- food industry (responsible for phase separation and cloud loss in fruit juice manufacturing); Actinidia chinensis, Diospyros kaki [Ciardiello 2004]
- food industry (study of kinetic characterization, thermal stability and synergistic effect of temperature and pH for peroxidase (POD) and pectin methylesterase (PME) in tomato puree. Inactivation of both enzymes is very important, since these enzymes can have very negative effects on the color, odor, flavor and texture of juices and vegetable beverages during storage. The browning and loss of stability in juices and vegetable beverages, such as tomato puree, can be controlled by applying temperature and pH combinations capable of inactivating these enzymes in a total or partial way, but while respecting the limits organoleptic and legal for juices and vegetable beverages); Solanum betaceum [de los Santos 2020]
- food industry (the enzyme enhances the pectin degradation process in apple juice clarification); Solanum lycopersicum [Kant 2012]
- food industry (the enzyme is suitable for both acidic and alkaline processing, such as coffee and tea fermentation); Sphenophorus levis [Habrylo 2018]
- food industry (total pectin methylesterase activity is an indicator of freshness that is universally applicable to Citrus juices derived from orange, mandarin, and lemon or blends thereof); Citrus sinensis, Citrus limon, Citrus reticulata [Hirsch 2011]
- food industry (used for juice clarification and gelation of frozen concentrates, destabilizing agent for pectin material in fruit juices and concentrates); Citrus sinensis [Do Amaral 2005]
- food industry (used for various applications in fruit processing e.g. texture improvement of fruit pieces, juice extraction, concentration and clarification of fruit juices); Aspergillus aculeatus [Dirix 2005]
- industry (CtPME can be potentially used in food and textile industry applications); Acetivibrio thermocellus [Rajulapati 2017]

Names used:
- the enzyme belongs to the plant pectin methylesterase family; Kali turgidum [Barderas 2007]
- Ani-PME2; Aspergillus niger [Kent 2016]
- At1g23200 (locus name); Arabidopsis thaliana [Levesque-Tremblay 2015]
- AtPME1; Arabidopsis thaliana [Tian 2006]
- AtPME3; Arabidopsis thaliana [Senechal 2017, Guenin 2017]
- BcPME1; Botrytis cinerea [L'Enfant 2015]
- cell wall pectin methylesterase; Arabidopsis thaliana [Guenin 2017]
- CsPME; Citrus sinensis [L'Enfant 2015]
- Cthe_2949; Acetivibrio thermocellus [Rajulapati 2018, Rajulapati 2017]
- CtPME; Acetivibrio thermocellus [Rajulapati 2018, Rajulapati 2017]
- HMS; Arabidopsis thaliana [Levesque-Tremblay 2015]
- hms-1; Arabidopsis thaliana [Levesque-Tremblay 2015]
- luPME; Linum usitatissimum [Al-Qsous 2004]
- MICRO 2676 (isoform); Solanum tuberosum, Solanum phureja [Ross 2011]
- MICRO 2764 (isoform); Solanum tuberosum, Solanum phureja [Ross 2011]
- Nicotiana tabacum pollen tube PME1 (expression of the described pre-pro-PME is restricted to pollen and pollen tubes); Nicotiana tabacum [Bosch 2005]
- Novoshape (carbohydrate esterase family 8, commercial preparation); Aspergillus aculeatus [Van Buggenhout 2008]
- Novoshape (commercial preparation); Aspergillus aculeatus [Plaza 2008]
- NtPPME1; Nicotiana tabacum [Bosch 2005]
- Ole e 11; Olea europaea [Salamanca 2010]
- Ole e 11.0101 (isoform); Olea europaea [Salamanca 2010]
- Ole e 11.0102 (isoform); Olea europaea [Salamanca 2010]
- PE; Capsicum annuum [Mejia-Cordova 2005]
- PE2; Solanum lycopersicum [Hyodo 2013]
- pectin esterase; Citrus bergamia, Aspergillus sp., Solanum lycopersicum, Psidium guajava [Laratta 2008, Diano 2008, Hyodo 2013, Garcia-Betanzos 2017]
- pectin methyl esterase; Solanum lycopersicum, Aspergillus aculeatus, Populus tremula x Populus tremuloides, Citrus x paradisi, Citrus sinensis, Citrus sp., Cuscuta pentagona, Castilleja indivisa, Prunus armeniaca, Aspergillus niger, Aspergillus flavus, Penicillium citrinum, Rhizoctonia solani, Rhizopus stolonifer, Mucor racemosus, Dickeya chrysanthemi, Aspergillus sp., Arabidopsis thaliana, Apium graveolens, Solanum nigrum, Nicotiana attenuata, Xanthomonas oryzae pv. oryzae [Duvetter 2006, Siedlecka 2008, Riener 2009, Sampedro 2008, Lewis 2008, Karakus 2008, Suryam 2008, Tran 2007, Bruhn 2009, Lionetti 2012, Torres 2016, Levesque-Tremblay 2015, Tayi 2016]
- pectin methyl-esterase; Solanum lycopersicum [Hyodo 2013]
- pectin methylesterase; Cichorium intybus, Aspergillus aculeatus, Arabidopsis thaliana, Citrus sinensis, Psidium guajava, Capsicum annuum, Actinidia chinensis, Diospyros kaki, Daucus carota, Fragaria x ananassa, Musa acuminata, Solanum lycopersicum, Ficus pumila var. awkeotsang, Phaseolus vulgaris, Capsicum frutescens, Nicotiana tabacum, Lilium formosanum, Dianthus caryophyllus, Lactuca sativa, Dickeya chrysanthemi, Citrus reticulata, Citrus reticulata × Citrus sinensis, Nicotiana benthamiana, Hippophae rhamnoides subsp. rhamnoides, Hippophae rhamnoides subsp. mongolica, Citrus aurantiifolia, Citrus aurantium, Malpighia glabra, Oryza sativa, Populus trichocarpa, Aspergillus pseudoglaucus, Brassica napus, Citrus bergamia, Malus sp., Vitis vinifera, Actinidia deliciosa, Aspergillus niger, Daucus carota subsp. sativus, Citrus limon, Olea europaea, Phytophthora capsici, Glycine max, Solanum tuberosum, Solanum phureja, Xanthomonas campestris pv. campestris, Sphenophorus levis, Penicillium oxalicum, Aspergillus flavus, Pisum sativum, Linum usitatissimum, Datura inoxia, Datura stramonium, Datura metel, Botrytis cinerea, Carica papaya, Prunus armeniaca, Acetivibrio thermocellus, Xanthomonas oryzae pv. oryzae, Solanum betaceum [Thonar 2006, Dirix 2005, Tian 2006, Ingallinera 2005, Duvetter 2005, Leite 2005, Castro 2004, Ciardiello 2004, Ly-Nguyen 2004, Cameron 2005, Terefe 2005, Peng 2005, Anthon 2006, Do Amaral 2005, Arancibia 2006, Di Matteo 2005, Bosch 2005, Saher 2005, Rico 2007, Fries 2007, Carbonell 2006, Dorokhov 2006, Plaza 2007, Harrison 2006, Chen 2007]
- pectin methylesterase; further papers [Tribess 2006, de Assis 2007, Pelloux 2007, De-la-Pena 2008, Arotupin 2008, Solecka 2008, Cameron 2008, Luzio 2008, Laratta 2008, Carvalho 2008, Zhi 2008, Hirsch 2008, Draye 2008, Gasanova 2008, Deytieux-Belleau 2008, Dedeurwaerder 2009, Ciardiello 2008, Lacampagne 2010, Videcoq 2011, Jolie 2010, Hirsch 2011, Salamanca 2010, Li 2011, Wu 2010, Ross 2011]
- pectin methylesterase; further papers [Oikawa 2011, Hsiao 2011, Evangelista 2014, Spelbrink 2014, Tu 2014, Mercadante 2013, Jiang 2014, Vandevenne 2011, Savary 2013, Jiang 2013, Raiola 2011, Hongo 2012, de Freitas 2012, Gomez 2013, Mareck 2012, Dixit 2013, Kant 2012, Garcia-Betanzos 2017, Habrylo 2018, L'Enfant 2015, Kent 2016, Senechal 2017, Zhang 2018, Guenin 2017, Kotnala 2018]
- pectin methylesterase; further papers [Uenal 2015, Nguyen 2017, Rajulapati 2017, Wu 2017, Tayi 2016, de los Santos 2020]
- pectin methylesterase 3; Arabidopsis thaliana [Mach 2008, Hewezi 2008, Guenin 2011]
- pectin methylesterase31; Arabidopsis thaliana [Yan 2018]
- pectin methyltesterase; Oryza sativa [Jeong 2015]
- pectine methylesterase; Kali turgidum [Barderas 2007]
- pectinesterase; Capsicum annuum [Mejia-Cordova 2005]
- pectinesterase 31; Arabidopsis thaliana [L'Enfant 2015]
- pectinmethylesterase; Solanum lycopersicum, Aspergillus aculeatus, Aspergillus sp., Citrus sinensis [Verlent 2004, Verlent 2007, Van Buggenhout 2008, Plaza 2008, Diano 2008, Lee 2008]
- PemB (UniProt); Xanthomonas oryzae pv. oryzae [Tayi 2016]
- PEST 1 (isoform); Solanum tuberosum, Solanum phureja [Ross 2011]
- PEST 2 (isoform); Solanum tuberosum, Solanum phureja [Ross 2011]

References:
[Al-Qsous 2004] Al-Qsous, S.; Carpentier, E.; Klein-Eude, D.; Burel, C.; Mareck, A.; Dauchel, H.; Gomord, V.; Balange, A.P. Identification and isolation of a pectin methylesterase isoform that could be involved in flax cell wall stiffening (2004), Planta, 2004, 369-378.
[Thonar 2006] Thonar, C.; Liners, F.; Van Cutsem, P. Polymorphism and modulation of cell wall esterase enzyme activities in the chicory root during the growing season (2006), J. Exp. Bot., 57, 81-89.
[Dirix 2005] Dirix, C.; Duvetter, T.; Loey, A.V.; Hendrickx, M.; Heremans, K. The in situ observation of the temperature and pressure stability of recombinant Aspergillus aculeatus pectin methylesterase with Fourier transform IR spectroscopy reveals an unusual pressure stability of beta-helices (2005), Biochem. J., 392, 565-571.
[Tian 2006] Tian, G.W.; Chen, M.H.; Zaltsman, A.; Citovsky, V. Pollen-specific pectin methylesterase involved in pollen tube growth (2006), Dev. Biol., 294, 83-91.
[Ingallinera 2005] Ingallinera, B.; Barbagallo, R.N.; Spagna, G.; Palmeri, R.; Todaro, A. Effects of thermal treatments on pectinesterase activity determined in blood oranges juices (2005), Enzyme Microb. Technol., 36, 258-263.
[Duvetter 2005] Duvetter, T.; Van Loey, A.; Smout, C.; Verlent, I.; Nguyen, B.L.; Hendrickx, M. Aspergillus aculeatus pectin methylesterase: study of the inactivation by temperature and pressure and the inhibition by pectin methylesterase inhibitor (2005), Enzyme Microb. Technol., 36, 385-390.
[Leite 2005] Leite, K.M.d.S.C.; Tadiotti, A.C.; Baldochi, D.; Oliveira, O.M.M.F. Partial purification, heat stability and kinetic characterization of the pectinmethylesterase from Brazilian guava, Paluma cultivars (2005), Food Chem., 94, 565-572.
[Mejia-Cordova 2005] Mejia-Cordova, S.M.; Montanez, J.C.; Aguilar, C.N.; de la Luz Reyes-Vega, M.; de la Garza, H.; Hours, R.A.; Contreras-Esquivel, J.C. Extraction of pectinesterase from Jalapeno chili pepper (Capsicum annuum) and its thermal stability (2005), Food Sci. Biotechnol., 14, 185-189.
[Castro 2004] Castro, S.M.; Van Loey, A.; Saraiva, J.A.; Smout, C.; Hendrickx, M. Activity and process stability of purified green pepper (Capsicum annuum) pectin methylesterase (2004), J. Agric. Food Chem., 52, 5724-5729.
[Ciardiello 2004] Ciardiello, M.A.; Tamburrini, M.; Tuppo, L.; Carratore, V.; Giovane, A.; Mattei, B.; Camardella, L. Pectin methylesterase from kiwi and kaki fruits: Purification, characterization, and role of pH in the enzyme regulation and interaction with the kiwi proteinaceous inhibitor (2004), J. Agric. Food Chem., 52, 7700-7703.
[Ly-Nguyen 2004] Ly-Nguyen, B.; Van Loey, A.M.; Smout, C.; Verlent, I.; Duvetter, T.; Hendrickx, M.E. Effect of intrinsic and extrinsic factors on the interaction of plant pectin methylesterase and its proteinaceous inhibitor from kiwi fruit (2004), J. Agric. Food Chem., 52, 8144-8150.
[Cameron 2005] Cameron, R.G.; Savary, B.J.; Hotchkiss, A.T.; Fishman, M.L. Isolation, characterization, and pectin-modifying properties of a thermally tolerant pectin methylesterase from Citrus sinensis var. Valencia (2005), J. Agric. Food Chem., 53, 2255-2260.
[Terefe 2005] Terefe, N.S.; Delele, M.A.; Van Loey, A.; Hendrickx, M. Effects of cryostabilizers, low temperature, and freezing on the kinetics of the pectin methylesterase-catalyzed de-esterification of pectin (2005), J. Agric. Food Chem., 53, 2282-2288.
[Peng 2005] Peng, C.C.; Hsiao, E.S.; Ding, J.L.; Tzen, J.T. Functional expression in pichia pastoris of an acidic pectin methylesterase from jelly fig (Ficus awkeotsang) (2005), J. Agric. Food Chem., 53, 5612-5616.
[Anthon 2006] Anthon, G.E.; Barrett, D.M. Characterization of the temperature activation of pectin methylesterase in green beans and tomatoes (2006), J. Agric. Food Chem., 54, 204-211.
[Do Amaral 2005] Do Amaral, S.H.; De Assis, S.A.; Oliveira, O.M.M.D.F. Partial purification and characterization of pectin methylesterase from orange (Citrus sinensis) CV. Pera-Rio (2005), J. Food Biochem., 29, 367-380.
[Arancibia 2006] Arancibia, R.A.; Motsenbocker, C.E. Pectin methylesterase activity in vivo differs from activity in vitro and enhances polygalacturonase-mediated pectin degradation in tabasco pepper (2006), J. Plant Physiol., 163, 488-496.
[Verlent 2004] Verlent, I.; van Loey, A.; Smout, C.; Duvetter, T.; Nguyen, B.L.; Hendrickx, M.E. Changes in purified tomato pectinmethylesterase activity during thermal and high pressure treatment (2004), J. Sci. Food Agric., 84, 1839-1847.
[Di Matteo 2005] Di Matteo, A.; Giovane, A.; Raiola, A.; Camardella, L.; Bonivento, D.; De Lorenzo, G.; Cervone, F.; Bellincampi, D.; Tsernoglou, D. Structural basis for the interaction between pectin methylesterase and a specific inhibitor protein (2005), Plant Cell, 17, 849-858.
[Bosch 2005] Bosch, M.; Cheung, A.Y.; Hepler, P.K. Pectin methylesterase, a regulator of pollen tube growth (2005), Plant Physiol., 138, 1334-1346.
[Saher 2005] Saher, S.; Piqueras, A.; Hellin, E.; Olmos, E. Pectin methyl esterases and pectins in normal and hyperhydric shoots of carnation cultured in vitro (2005), Plant Physiol. Biochem., 43, 155-159.
[Rico 2007] Rico, D.; Martin-Diana, A.B.; Barry-Ryan, C.; Henehan, G.T.; Frias, J.M. Simultaneous modelling of the thermal degradation kinetics of pectin methylesterase in lettuce (Lactuca sativa L.) and carrot (Daucus carota L.) extracts: analysis of seasonal variation and tissue type (2007), Biosci. Biotechnol. Biochem., 71, 2383-2392.
[Barderas 2007] Barderas, R.; Garcia-Selles, J.; Salamanca, G.; Colas, C.; Barber, D.; Rodriguez, R.; Villalba, M. A pectin methylesterase as an allergenic marker for the sensitization to Russian thistle (Salsola kali) pollen (2007), Clin. Exp. Allergy, 37, 1111-1119.
[Fries 2007] Fries, M.; Ihrig, J.; Brocklehurst, K.; Shevchik, V.E.; Pickersgill, R.W. Molecular basis of the activity of the phytopathogen pectin methylesterase (2007), EMBO J., 26, 3879-3887.
[Verlent 2007] Verlent, I.; Hendrickx, M.; Verbeyst, L.; Van Loey, A. Effect of temperature and pressure on the combined action of purified tomato pectinmethylesterase and polygalacturonase in presence of pectin (2007), Enzyme Microb. Technol., 40, 1141-1146.
[Carbonell 2006] Carbonell, J.V.; Contreras, P.; Carbonell, L.; Navarro, J.L. Pectin methylesterase activity in juices from mandarins, oranges and hybrids (2006), Eur. Food Res. Technol., 222, 478.
[Dorokhov 2006] Dorokhov, Y.L.; Frolova, O.Y.; Skurat, E.V.; Ivanov, P.A.; Gasanova, T.V.; Sheveleva, A.A.; Ravin, N.V.; Maekinen, K.M.; Klimyuk, V.I.; Skryabin, K.G.; Gleba, Y.Y.; Atabekov, J.G. A novel function for a ubiquitous plant enzyme pectin methylesterase: the enhancer of RNA silencing (2006), FEBS Lett., 580, 3872-3878.
[Duvetter 2006] Duvetter, T.; Fraeye, I.; Sila, D.N.; Verlent, I.; Smout, C.; Hendrickx, M.; Van Loey, A. Mode of de-esterification of alkaline and acidic pectin methyl esterases at different pH conditions (2006), J. Agric. Food Chem., 54, 7825-7831.
[Plaza 2007] Plaza, L.; Duvetter, T.; Monfort, S.; Clynen, E.; Schoofs, L.; Van Loey, A.M.; Hendrickx, M.E. Purification and thermal and high-pressure inactivation of pectinmethylesterase isoenzymes from tomatoes (Lycopersicon esculentum): a novel pressure labile isoenzyme (2007), J. Agric. Food Chem., 55, 9259-9265.
[Harrison 2006] Harrison, J.E.; Beveridge, T.H. Pectinesterase activity and proximate analyses of sea buckthorn juices (2006), J. Food Sci., 71, C23-C27.
[Chen 2007] Chen, L.; Ye, D. Roles of pectin methylesterases in pollen-tube growth (2007), J. Integr. Plant Biol., 49, 94-98.
[Tribess 2006] Tribess, T.B.; Tadini, C.C. Inactivation kinetics of pectin methylesterase in orange juice as a function of pH and temperature/time process conditions (2006), J. Sci. Food Agric., 86, 1328-1335.
[de Assis 2007] de Assis, S.A.; Martins, A.B.; Oliveira, O.M. Purification and characterization of pectin methylesterase from acerola (Malpighia glabra L.) (2007), J. Sci. Food Agric., 87, 1845-1849.
[Siedlecka 2008] Siedlecka, A.; Wiklund, S.; Peronne, M.A.; Micheli, F.; Lesniewska, J.; Sethson, I.; Edlund, U.; Richard, L.; Sundberg, B.; Mellerowicz, E.J. Pectin methyl esterase inhibits intrusive and symplastic cell growth in developing wood cells of Populus (2008), Plant Physiol., 146, 554-565.
[Pelloux 2007] Pelloux, J.; Rusterucci, C.; Mellerowicz, E.J. New insights into pectin methylesterase structure and function (2007), Trends Plant Sci., 12, 267-277.
[De-la-Pena 2008] De-la-Pena, C.; Badri, D.V.; Vivanco, J.M. Novel role for pectin methylesterase in Arabidopsis: A new function showing ribosome-inactivating protein (RIP) activity (2008), Biochim. Biophys. Acta, 1780, 773-783.
[Arotupin 2008] Arotupin, D.J.; Akinyosoye, F.A.; Onifade, A.K. Purification and characterization of pectin methylesterase from Aspergillus repens isolated from cultivated soil (2008), Afr. J. Biotechnol., 7, 1991-1998.
[Solecka 2008] Solecka, D.; Zebrowski, J.; Kacperska, A. Are pectins involved in cold acclimation and de-acclimation of winter oil-seed rape plants? (2008), Ann. Bot., 101, 521-530.
[Cameron 2008] Cameron, R.G.; Luzio, G.A.; Goodner, K.; Williams, M.A. Demethylation of a model homogalacturonan with a salt-independent pectin methylesterase from citrus: I. Effect of pH on demethylated block size, block number and enzyme mode of action (2008), Carbohydr. Polym., 71, 287-299.
[Luzio 2008] Luzio, G.A.; Cameron, R.G. Demethylation of a model homogalacturonan with the salt-independent pectin methylesterase from citrus. II. Structure--function analysis (2008), Carbohydr. Polym., 71, 300-309.
[Van Buggenhout 2008] Van Buggenhout, S.; Grauwet, T.; Van Loey, A.; Hendrickx, M. Use of pectinmethylesterase and calcium in osmotic dehydration and osmodehydrofreezing of strawberries (2008), Eur. Food Res. Technol., 226, 1145-1154.
[Riener 2009] Riener, J.; Noci, F.; Cronin, D.A.; Morgan, D.J.; Lyng, J.G. Combined effect of temperature and pulsed electric fields on pectin methyl esterase inactivation in red grapefruit juice (Citrus paradisi) (2009), Eur. Food Res. Technol., 228, 373-379.
[Laratta 2008] Laratta, B.; De Masi, L.; Minasi, P.; Giovane, A. Pectin methylesterase in Citrus bergamia R.: purification, biochemical characterization and sequence of the exon related to the enzyme active site (2008), Food Chem., 110, 829-837.
[Plaza 2008] Plaza, L.; Duvetter, T.; Van der Plancken, I.; Meersman, F.; Van Loey, A.; Hendrickx, M. Influence of environmental conditions on thermal stability of recombinant Aspergillus aculeatus pectinmethylesterase (2008), Food Chem., 111, 912-920.
[Carvalho 2008] Carvalho, A.B.; de Assis, S.A.; Leite, K.M.; Bach, E.E.; Oliveira, O.M. Pectin methylesterase activity and ascorbic acid content from guava fruit, cv. Predilecta, in different phases of development (2008), Int. J. Food Sci. Nutr., 60, 255-265.
[Diano 2008] Diano, N.; Grimaldi, T.; Bianco, M.; Rossi, S.; Gabrovska, K.; Yordanova, G.; Godjevargova, T.; Grano, V.; Nicolucci, C.; Mita, L.; Bencivenga, U.; Canciglia, P.; Mita, D.G. Apple juice clarification by immobilized pectolytic enzymes in packed or fluidized bed reactors (2008), J. Agric. Food Chem., 56, 11471-11477.
[Zhi 2008] Zhi, X.; Zhang, Y.; Hu, X.; Wu, J.; Liao, X. Inactivation of apple pectin methylesterase induced by dense phase carbon dioxide (2008), J. Agric. Food Chem., 56, 5394-5400.
[Hirsch 2008] Hirsch, A.R.; Foerch, K.; Neidhart, S.; Wolf, G.; Carle, R. Effects of thermal treatments and storage on pectin methylesterase and peroxidase activity in freshly squeezed orange juice (2008), J. Agric. Food Chem., 56, 5691-5699.
[Sampedro 2008] Sampedro, F.; Rodrigo, D.; Hendrickx, M. Inactivation kinetics of pectin methyl esterase under combined thermal-high pressure treatment in an orange juice-milk beverage (2008), J. Food Eng., 86, 133-139.
[Draye 2008] Draye, M.; Van Cutsem, P. Pectin methylesterases induce an abrupt increase of acidic pectin during strawberry fruit ripening (2008), J. Plant Physiol., 165, 1152-1160.
[Lee 2008] Lee, H.; Rivner, J.; Urbauer, J.L.; Garti, N.; Wicker, L. De-esterification pattern of Valencia orange pectinmethylesterases and characterization of modified pectins (2008), J. Sci. Food Agric., 88, 2102-2110.
[Gasanova 2008] Gasanova, T.V.; Skurat, E.V.; Frolova, O.Y.; Semashko, M.A.; Dorokhov, Y.L. Pectin methylesterase as a factor of plant transcriptome stability (2008), Mol. Biol., 42, 421-429.
[Lewis 2008] Lewis, K.C.; Selzer, T.; Shahar, C.; Udi, Y.; Tworowski, D.; Sagi, I. Inhibition of pectin methyl esterase activity by green tea catechins (2008), Phytochemistry, 69, 2586-2592.
[Mach 2008] Mach, J. Will remodel to suit: cellulose binding protein secreted by a parasitic nematode interacts with Arabidopsis pectin methylesterase (2008), Plant Cell, 20, 2927.
[Hewezi 2008] Hewezi, T.; Howe, P.; Maier, T.R.; Hussey, R.S.; Mitchum, M.G.; Davis, E.L.; Baum, T.J. Cellulose binding protein from the parasitic nematode Heterodera schachtii interacts with Arabidopsis pectin methylesterase: cooperative cell wall modification during parasitism (2008), Plant Cell, 20, 3080-3093.
[Deytieux-Belleau 2008] Deytieux-Belleau, C.; Vallet, A.; Doneche, B.; Geny, L. Pectin methylesterase and polygalacturonase in the developing grape skin (2008), Plant Physiol. Biochem., 46, 638-646.
[Dedeurwaerder 2009] Dedeurwaerder, S.; Menu-Bouaouiche, L.; Mareck, A.; Lerouge, P.; Guerineau, F. Activity of an atypical Arabidopsis thaliana pectin methylesterase (2009), Planta, 229, 311-321.
[Ciardiello 2008] Ciardiello, M.A.; DAvino, R.; Amoresano, A.; Tuppo, L.; Carpentieri, A.; Carratore, V.; Tamburrini, M.; Giovane, A.; Pucci, P.; Camardella, L. The peculiar structural features of kiwi fruit pectin methylesterase: amino acid sequence, oligosaccharides structure, and modeling of the interaction with its natural proteinaceous inhibitor (2008), Proteins Struct. Funct. Bioinform., 71, 195-206.
[Karakus 2008] Karakus, E.; Ozler, A.; Pekyardimci, S. Noncovalent immobilization of pectinesterase (Prunus armeniaca L.) onto bentonite (2008), Artif. Cells Blood Substit. Immobil. Biotechnol., 36, 535-550.
[Suryam 2008] Suryam, A.; Charya, M. Pectin methyl esterase (PME) Production by six fruit rot fungi (2008), Asian J. Microbiol. Biotechnol. Environ. Sci., 10, 793-796.
[Tran 2007] Tran, U.C.; Clarke, C.F. Endogenous synthesis of coenzyme Q in eukaryotes (2007), Mitochondrion, 7, 62-71.
[Bruhn 2009] Bruhn, D.; Mikkelsen, T.N.; Obro, J.; Willats, W.G.; Ambus, P. Effects of temperature, ultraviolet radiation and pectin methyl esterase on aerobic methane release from plant material (2009), Plant Biol., 11 Suppl 1, 43-48.
[Lacampagne 2010] Lacampagne, S.; Lambert, C.; Belleau-Deytieux, C.; LHyvernay, A.; Don่che, B.; Geny, L. Expression, activity and cellular localization of pectin methylesterase in grape berry skin during ripening (2010), Acta Hortic., 877, 1057-1062.
[Videcoq 2011] Videcoq, P.; Garnier, C.; Robert, P.; Bonnin, E. Influence of calcium on pectin methylesterase behaviour in the presence of medium methylated pectins (2011), Carbohydr. Polym., 86, 1657-1664.
[Jolie 2010] Jolie, R.P.; Duvetter, T.; Van Loey, A.M.; Hendrickx, M.E. Pectin methylesterase and its proteinaceous inhibitor: a review (2010), Carbohydr. Res., 345, 2583-2595.
[Hirsch 2011] Hirsch, A.; Alexandra, K.; Carle, R.; Neidhart, S. Impact of minimal heat-processing on pectin methylesterase and peroxidase activity in freshly squeezed Citrus juices (2011), Eur. Food Res. Technol., 232, 71-81.
[Salamanca 2010] Salamanca, G.; Rodriguez, R.; Quiralte, J.; Moreno, C.; Pascual, C.Y.; Barber, D.; Villalba, M. Pectin methylesterases of pollen tissue, a major allergen in olive tree (2010), FEBS J., 277, 2729-2739.
[Li 2011] Li, P.; Feng, B.; Wang, H.; Tooley, P.W.; Zhang, X. Isolation of nine Phytophthora capsici pectin methylesterase genes which are differentially expressed in various plant species (2011), J. Basic Microbiol., 51, 61-70.
[Wu 2010] Wu, H.C.; Hsu, S.F.; Luo, D.L.; Chen, S.J.; Huang, W.D.; Lur, H.S.; Jinn, T.L. Recovery of heat shock-triggered released apoplastic Ca2+ accompanied by pectin methylesterase activity is required for thermotolerance in soybean seedlings (2010), J. Exp. Bot., 61, 2843-2852.
[Ross 2011] Ross, H.A.; Wright, K.M.; McDougall, G.J.; Roberts, A.G.; Chapman, S.N.; Morris, W.L.; Hancock, R.D.; Stewart, D.; Tucker, G.A.; James, E.K.; Taylor, M.A. Potato tuber pectin structure is influenced by pectin methyl esterase activity and impacts on cooked potato texture (2011), J. Exp. Bot., 62, 371-381.
[Oikawa 2011] Oikawa, P.Y.; Giebel, B.M.; da Silveira Lobo OReilly Sternberg, L.; Li, L.; Timko, M.P.; Swart, P.K.; Riemer, D.D.; Mak, J.E.; Lerdau, M.T. Leaf and root pectin methylesterase activity and 13C/12C stable isotopic ratio measurements of methanol emissions give insight into methanol production in Lycopersicon esculentum (2011), New Phytol., 191, 1031-1040.
[Guenin 2011] Guenin, S.; Mareck, A.; Rayon, C.; Lamour, R.; Assoumou Ndong, Y.; Domon, J.M.; Senechal, F.; Fournet, F.; Jamet, E.; Canut, H.; Percoco, G.; Mouille, G.; Rolland, A.; Rusterucci, C.; Guerineau, F.; Van Wuytswinkel, O.; Gillet, F.; Driouich, A.; Lerouge, P.; Gutierrez, L.; Pelloux, J. Identification of pectin methylesterase 3 as a basic pectin methylesterase isoform involved in adventitious rooting in Arabidopsis thaliana (2011), New Phytol., 192, 114-126.
[Hsiao 2011] Hsiao, Y.M.; Liu, Y.F.; Huang, Y.L.; Lee, P.Y. Transcriptional analysis of pmeA gene encoding a pectin methylesterase in Xanthomonas campestris pv. campestris (2011), Res. Microbiol., 162, 270-278.
[Evangelista 2014] Evangelista, D.E.; Schutzer de Godoy, A.; Fonseca Pereira de Paula, F.; Henrique-Silva, F.; Polikarpov, I. Expression, purification, crystallization and preliminary X-ray diffraction analysis of the pectin methylesterase from the sugar cane weevil Sphenophorus levis (2014), Acta Crystallogr. Sect. F, 70, 331-334.
[Spelbrink 2014] Spelbrink, R.E.; Giuseppin, M.L. Large-scale single step partial purification of potato pectin methylesterase that enables the use in major food applications (2014), Appl. Biochem. Biotechnol., 174, 1998-2006.
[Tu 2014] Tu, T.; Bai, Y.; Luo, H.; Ma, R.; Wang, Y.; Shi, P.; Yang, P.; Meng, K.; Yao, B. A novel bifunctional pectinase from Penicillium oxalicum SX6 with separate pectin methylesterase and polygalacturonase catalytic domains (2014), Appl. Microbiol. Biotechnol., 98, 5019-5028.
[Mercadante 2013] Mercadante, D.; Melton, L.D.; Jameson, G.B.; Williams, M.A.; De Simone, A. Substrate dynamics in enzyme action: rotations of monosaccharide subunits in the binding groove are essential for pectin methylesterase processivity (2013), Biophys. J., 104, 1731-1739.
[Jiang 2014] Jiang, X.; Jia, Q.; Chen, L.; Chen, Q.; Yang, Q. Recombinant expression and inhibition mechanism analysis of pectin methylesterase from Aspergillus flavus (2014), FEMS Microbiol. Lett., 355, 12-19.
[Vandevenne 2011] Vandevenne, E.; Van Buggenhout, S.; Peeters, M.; Compernolle, G.; Declerck, P.; Hendrickx, M.; Van Loey, A.; Gils, A. Development of an immunological toolbox to detect endogenous and exogenous pectin methylesterase in plant-based food products (2011), Food Res. Int., 44, 931-939.
[Savary 2013] Savary, B.J.; Vasu, P.; Cameron, R.G.; McCollum, T.G.; Nunez, A. Structural characterization of the thermally tolerant pectin methylesterase purified from Citrus sinensis fruit and its gene sequence (2013), J. Agric. Food Chem., 61, 12711-12719.
[Lionetti 2012] Lionetti, V.; Cervone, F.; Bellincampi, D. Methyl esterification of pectin plays a role during plant-pathogen interactions and affects plant resistance to diseases (2012), J. Plant Physiol., 169, 1623-1630.
[Jiang 2013] Jiang, X.; Chen, P.; Yin, M.; Yang, Q. Constitutive expression, purification and characterisation of pectin methylesterase from Aspergillus niger in Pichia pastoris for potential application in the fruit juice industry (2013), J. Sci. Food Agric., 93, 375-381.
[Raiola 2011] Raiola, A.; Lionetti, V.; Elmaghraby, I.; Immerzeel, P.; Mellerowicz, E.J.; Salvi, G.; Cervone, F.; Bellincampi, D. Pectin methylesterase is induced in Arabidopsis upon infection and is necessary for a successful colonization by necrotrophic pathogens (2011), Mol. Plant Microbe Interact., 24, 432-440.
[Hongo 2012] Hongo, S.; Sato, K.; Yokoyama, R.; Nishitani, K. Demethylesterification of the primary wall by pectin methylesterase35 provides mechanical support to the Arabidopsis stem (2012), Plant Cell, 24, 2624-2634.
[de Freitas 2012] de Freitas, S.T.; Handa, A.K.; Wu, Q.; Park, S.; Mitcham, E.J. Role of pectin methylesterases in cellular calcium distribution and blossom-end rot development in tomato fruit (2012), Plant J., 71, 824-835.
[Gomez 2013] Gomez, M.D.; Renau-Morata, B.; Roque, E.; Polaina, J.; Beltran, J.P.; Canas, L.A. PsPMEP, a pollen-specific pectin methylesterase of pea (Pisum sativum L.) (2013), Plant Reprod., 26, 245-254.
[Mareck 2012] Mareck, A.; Lamour, R.; Schaumann, A.; Chan, P.; Driouich, A.; Pelloux, J.; Lerouge, P. Analysis of LuPME3, a pectin methylesterase from Linum usitatissimum, revealed a variability in PME proteolytic maturation (2012), Plant Signal. Behav., 7, 59-61.
[Dixit 2013] Dixit, S.; Upadhyay, S.K.; Singh, H.; Pandey, B.; Chandrashekar, K.; Verma, P.C. Pectin methylesterase of Datura species, purification, and characterization from Datura stramonium and its application (2013), Plant Signal. Behav., 8, e25681.
[Hyodo 2013] Hyodo, H.; Terao, A.; Furukawa, J.; Sakamoto, N.; Yurimoto, H.; Satoh, S.; Iwai, H. Tissue specific localization of pectin-Ca2+ cross-linkages and pectin methyl-esterification during fruit ripening in tomato (Solanum lycopersicum) (2013), PLoS ONE, 8, e78949.
[Kant 2012] Kant, S.; Gupta, R. Purification of pectin methylesterase from Lycopersicon esculentum and its application (2012), Protein Pept. Lett., 19, 1205-1211.
[Rajulapati 2018] Rajulapati, V.; Sharma, K.; Dhillon, A.; Goyal, A. SAXS and homology modelling based structure characterization of pectin methylesterase a family 8 carbohydrate esterase from Clostridium thermocellum ATCC 27405 (2018), Arch. Biochem. Biophys., 641, 39-49 .
[Yan 2018] Yan, J.; He, H.; Fang, L.; Zhang, A. Pectin methylesterase31 positively regulates salt stress tolerance in Arabidopsis (2018), Biochem. Biophys. Res. Commun., 496, 497-501 .
[Garcia-Betanzos 2017] Garcia-Betanzos, C.I.; Hernandez-Sanchez, H.; Bernal-Couoh, T.F.; Quintanar-Guerrero, D.; Zambrano-Zaragoza, M.L. Physicochemical, total phenols and pectin methylesterase changes on quality maintenance on guava fruit (Psidium guajava L.) coated with candeuba wax solid lipid nanoparticles-xanthan gum (2017), Food Res. Int., 101, 218-227 .
[Torres 2016] Torres, E.F.; Gonzalez-M, G.; Klotz, B.; Rodrigo, D. Effects of high hydrostatic pressure and temperature increase on Escherichia coli spp. and pectin methyl esterase inactivation in orange juice (2016), Food Sci. Technol. Int., 22, 173-180 .
[Habrylo 2018] Habrylo, O.; Evangelista, D.E.; Castilho, P.V.; Pelloux, J.; Henrique-Silva, F. The pectinases from Sphenophorus levis Potential for biotechnological applications (2018), Int. J. Biol. Macromol., 112, 499-508 .
[L'Enfant 2015] L'Enfant, M.; Domon, J.M.; Rayon, C.; Desnos, T.; Ralet, M.C.; Bonnin, E.; Pelloux, J.; Pau-Roblot, C. Substrate specificity of plant and fungi pectin methylesterases identification of novel inhibitors of PMEs (2015), Int. J. Biol. Macromol., 81, 681-691 .
[Kent 2016] Kent, L.M.; Loo, T.S.; Melton, L.D.; Mercadante, D.; Williams, M.A.; Jameson, G.B. Structure and properties of a non-processive, salt-requiring, and acidophilic pectin methylesterase from Aspergillus niger provide insights into the key determinants of processivity control (2016), J. Biol. Chem., 291, 1289-1306 .
[Senechal 2017] Senechal, F.; Habrylo, O.; Hocq, L.; Domon, J.M.; Marcelo, P.; Lefebvre, V.; Pelloux, J.; Mercadante, D. Structural and dynamical characterization of the pH-dependence of the pectin methylesterase-pectin methylesterase inhibitor complex (2017), J. Biol. Chem., 292, 21538-21547 .
[Zhang 2018] Zhang, Z.; Dong, J.; Zhang, D.; Wang, J.; Qin, X.; Liu, B.; Xu, X.; Zhang, W.; Zhang, Y. Expression and characterization of a pectin methylesterase from Aspergillus niger ZJ5 and its application in fruit processing (2018), J. Biosci. Bioeng., 126, 690-696 .
[Guenin 2017] Guenin, S.; Hardouin, J.; Paynel, F.; Mueller, K.; Mongelard, G.; Driouich, A.; Lerouge, P.; Kermode, A.R.; Lehner, A.; Mollet, J.C.; Pelloux, J.; Gutierrez, L.; Mareck, A. AtPME3, a ubiquitous cell wall pectin methylesterase of Arabidopsis thaliana, alters the metabolism of cruciferin seed storage proteins during post-germinative growth of seedlings (2017), J. Exp. Bot., 68, 1083-1095 .
[Kotnala 2018] Kotnala, B.; N, S.M.; Vasu, P. Purification and characterization of a salt-dependent pectin methylesterase from Carica papaya fruit mesocarp-exocarp tissue (2018), J. Food Sci., 83, 2062-2070 .
[Uenal 2015] Uenal, M.U.e.; Sener, A. Extraction and characterization of pectin methylesterase from Alyanak apricot (Prunus armeniaca L) (2015), J. Food Sci. Technol., 52, 1194-1199 .
[Jeong 2015] Jeong, H.Y.; Nguyen, H.P.; Lee, C. Genome-wide identification and expression analysis of rice pectin methylesterases implication of functional roles of pectin modification in rice physiology (2015), J. Plant Physiol., 183, 23-29 .
[Nguyen 2017] Nguyen, H.P.; Jeong, H.Y.; Jeon, S.H.; Kim, D.; Lee, C. Rice pectin methylesterase inhibitor28 (OsPMEI28) encodes a functional PMEI and its overexpression results in a dwarf phenotype through increased pectin methylesterification levels (2017), J. Plant Physiol., 208, 17-25 .
[Rajulapati 2017] Rajulapati, V.; Goyal, A. Molecular cloning, expression and characterization of pectin methylesterase (CtPME) from Clostridium thermocellum (2017), Mol. Biotechnol., 59, 128-140 .
[Levesque-Tremblay 2015] Levesque-Tremblay, G.; Mueller, K.; Mansfield, S.D.; Haughn, G.W. Highly methyl esterified seeds is a pectin methyl esterase involved in embryo development (2015), Plant Physiol., 167, 725-737 .
[Wu 2017] Wu, H.C.; Huang, Y.C.; Stracovsky, L.; Jinn, T.L. Pectin methylesterase is required for guard cell function in response to heat (2017), Plant Signal. Behav., 12, e1338227 .
[Tayi 2016] Tayi, L.; Maku, R.V.; Patel, H.K.; Sonti, R.V. Identification of pectin degrading enzymes secreted by Xanthomonas oryzae pv. oryzae and determination of their role in virulence on rice (2016), PLoS ONE, 11, e0166396 .
[de los Santos 2020] de los Santos, M.; Jacobi, S.; Miñarro, M.; Balsalobre, J.; Guillén, A.; Gorbe, M. Kinetic characterization, thermal and pH inactivation study of peroxidase and pectin methylesterase from tomato (Solanum betaceum) (2020), Food Sci. Technol., 40, 273-279 .